Reaction class: S0-S2a:C1a-*:C1a+C1a-C1a+C1a
KEGG reaction class RC00124 (atom-type changes at the reaction centre, the different atoms and the matched atoms)

[Substrate-product pairs]
- Dimethyl sulfide / Trimethylsulfonium

[Reactions]
- S-Adenosyl-L-methionine + Dimethyl sulfide <=> S-Adenosyl-L-homocysteine + Trimethylsulfonium (R02572)
- Trimethylsulfonium + Tetrahydrofolate <=> Dimethyl sulfide + 5-Methyltetrahydrofolate (R02573)
